Pathway: tRNA modification
Organism: Burkholderia multivorans (strain ATCC 17616 / 249)

Class: tRNA modification

Member: tRNA-cytidine(32) 2-sulfurtransferase, gene ttcA (Bmul_2975), UniProt A9AKB0, EC 2.8.1.-
  cytidine(32) in tRNA + S-sulfanyl-L-cysteinyl-[cysteine desulfurase] + AH2 + ATP => 2-thiocytidine(32) in tRNA + L-cysteinyl-[cysteine desulfurase] + A + AMP + diphosphate + H(+) [RHEA:57048]
  Cofactors: Mg(2+), [4Fe-4S] cluster
  Location: Cytoplasm
  Evidence for the pathway: by sequence model
